# Transferred to 7.1.1.8
EC 1.10.2.2
Class: Oxidoreductases > Acting on diphenols and related substances as donors > With a cytochrome as acceptor

[Comment]
- Transferred entry: quinol-cytochrome-c reductase. Now EC 7.1.1.8, quinol-cytochrome-c reductase

[History]
- EC 1.10.2.2 created 1978, modified 2013, deleted 2018
